Sinapoyl-CoA (cpd00326) in ModelSEED biochemistry

formula C32H42N7O20P3S, charge -4, mass 970.0; SMILES COc1cc(/C=C/C(=O)SCCNC(=O)CCNC(=O)[C@H](O)C(C)(C)COP(=O)([O-])OP(=O)([O-])OC[C@H]2O[C@@H](n3cnc4c(N)ncnc43)[C@H](O)[C@@H]2OP(=O)([O-])[O-])cc(OC)c1O; InChIKey RBFUWESMWRUGFY-GSNIOFLCSA-J

Synonyms: (E)-sinapoyl-CoA; 3'-phosphonatoadenosine 5'-{3-[(3R)-3-hydroxy-4-({3-[(2-{[(2E)-3-(4-hydroxy-3,5-dimethoxyphenyl)prop-2-enoyl]sulfanyl}ethyl)amino]-3-oxopropyl}amino)-2,2-dimethyl-4-oxobutyl] diphosphate}; sinapinoyl-CoA

KEGG C00411; MetaCyc SINAPOYL-COA; ChEBI 57393

Formed in:
- ATP + CoA + Sinapate <=> PPi + AMP + Sinapoyl-CoA (rxn01590, EC 6.2.1.12)
- S-Adenosyl-L-methionine + 5-Hydroxyferuloyl-CoA <=> S-Adenosyl-homocysteine + H+ + Sinapoyl-CoA (rxn04432, EC 2.1.1.104)
- S-Adenosyl-L-methionine + (E)-5-hydroxyferuloyl-CoA <=> S-Adenosyl-homocysteine + H+ + Sinapoyl-CoA (rxn55755)
Consumed in:
- NADPH + H+ + Sinapoyl-CoA <=> NADP + CoA + Sinapaldehyde (rxn01589, EC 1.2.1.44)
- Sinapoyl-CoA + Glucarate <=> CoA + O-Sinapoylglucarate (rxn02076, EC 2.3.1.131)
- Gluconolactone + Sinapoyl-CoA => CoA + O-Sinapoylglucarolactone (rxn02723, EC 2.3.1.132)
- Sinapoyl-CoA + Tartronic acid <=> CoA + Sinapoyltartronate (rxn02787, EC 2.3.1.106)
- H+ + Sinapoyl-CoA + 1,5-glucarolactone <=> CoA + O-Sinapoylglucarolactone (rxn17455, EC 2.3.1.132)
- Sinapoyl-CoA + 3-hydroxypropyl-glucosinolate <=> CoA + 3-sinapoyloxypropylglucosinolate (rxn21835)
- Sinapoyl-CoA + 4-hydroxybutylglucosinolate <=> CoA + 4-sinapoyloxybutylglucosinolate (rxn21839)
- Sinapoyl-CoA + 2-hydroxy-3-butenylglucosinolate <=> CoA + 2-sinapoyloxy-3-butenylglucosinolate (rxn21840)
- Sinapoyl-CoA + Tyramine <=> CoA + H+ + sinapoyltyramine (rxn25099, EC 2.3.1.110)
- Sinapoyl-CoA + 16-Hydroxypalmitate <=> CoA + (E)-16-(3-(4-hydroxy-3,5-dimethoxyphenyl)acryloyloxy)hexadecanoic acid (rxn43276)
- Spermidine + 2 Sinapoyl-CoA <=> 2 CoA + 2 H+ + N1,N8-bis(sinapoyl)-spermidine (rxn43734, EC 2.3.1.248)
- Gluconolactone + Sinapoyl-CoA <=> CoA + 6-O-[(E)-sinapoyl]-D-glucono-1,5-lactone (rxn48895)